Organism: Arabidopsis thaliana
Source: PlantGSEA

Genes (195):
ADS1, AFO, AGP14, AGT3, AKINBETA1, ALDH11A3, ASD1, ASN1, AT1G02660, AT1G19530, AT1G20030, AT1G21500, AT1G22330, AT1G23390, AT1G25230, AT1G26920, AT1G29430, AT1G29450, AT1G29460, AT1G29500, AT1G33055, AT1G49500, AT1G52190, AT1G53870, AT1G54740,
AT1G56300, AT1G60740, AT1G62510, AT1G69160, AT1G70420, AT1G73750, AT1G76240, AT1G77330, AT1G80180, AT1G80440, AT2G05540, AT2G10940, AT2G15880, AT2G15960, AT2G17880, AT2G20670, AT2G25200, AT2G29290, AT2G29300, AT2G30600, AT2G32150, AT2G33830, AT2G38820, AT2G42750, AT2G44130,
AT2G46220, AT3G01490, AT3G06070, AT3G07310, AT3G10020, AT3G11690, AT3G14560, AT3G15450, AT3G15630, AT3G19390, AT3G20820, AT3G23880, AT3G47160, AT3G47295, AT3G49790, AT3G52070, AT3G54500, AT3G59940, AT3G61260, AT3G62550, AT4G05070, AT4G12510, AT4G16563, AT4G17245, AT4G18970,
AT4G22490, AT4G27450, AT4G30670, AT4G30690, AT4G31290, AT4G33666, AT4G38690, AT5G01740, AT5G02160, AT5G02760, AT5G03120, AT5G06980, AT5G12050, AT5G12950, AT5G14120, AT5G15780, AT5G19120, AT5G22920, AT5G24490, AT5G44260, AT5G44680, AT5G48490, AT5G56100, AT5G57340, AT5G57760,
AT5G59080, AT5G60680, AT5G61590, AT5G62280, AT5G62360, AT5G66590, ATCTH, ATG8E, ATL8, BBX27, BEE3, BGAL1, BGAL2, BGAL4, BXL1, BXL2, bZIP1, BZIP61, BZO2H3, CER1, CIPK20, COL5, CPD, CYP76C1, DIN10,
DYL1, EPR1, EXLA1, EXPA8, FBA5, Fes1B, GASA6, GATL7, GLK2, GPX1, HBI1, HFR1, J20, J8, KCS12, KCS8, LHCB2.3, LZF1, MCCA, MEE14, MIOX2, MLP329, MLP34, MYBL2, NCED4,
OBP4, OFP16, PAL4, PAR1, PATL1, PGL5, PHOT1, PIF4, PIL6, PIP1;5, PIP1C, PKS2, PLPB, PP2-A13, PRR5, PRR7, PRR9, PYL5, RCI2B, RMA1, SAUR23, SAUR63, SAUR68, SCPL13, SEN1,
SNG1, STP1, STP14, THI2.2, TPS-CIN, TPS10, TPS11, TPS8, TPS9, TRM3, TRXF2, UGE1, UGE3, UMAMIT33, UPB1, WRI4, XTH15, XTH16, XTH6, XTH7

Gene list: WILSON_NMF_CLUSTER_8
Suppressed by stress, upregualted in development. Clusters defined by non-negative matrix factorization by Wilson et al (to be published)
Collection: other
